2-cyano-3,12-dioxooleana-1,9(11)-dien-28-oic acid methyl amide
Rattus norvegicus, Comparative Toxicogenomics Database, MeSH C530803

2-cyano-3,12-dioxooleana-1,9(11)-dien-28-oic acid methyl amide results in increased expression of protein:
- Hmox1, Nfe2l2 (PMID 22746536)
